MNXR154042: 4 (Phosphooxy pentanoyl CoA mutase

Reaction: 3 Pentenoyl CoA (MNXM1091936) + phosphate (MNXM9) = 4 Phosphooxypentanoyl CoA (MNXM1091976)
Not balanced or not checked.
Compounds:
- 3 Pentenoyl CoA (MNXM1091936; biggM:3ptcoa)
- phosphate (MNXM9; chebi:43474), HO4P, charge -2, SMILES [H]OP(=O)([O-])[O-]
- 4 Phosphooxypentanoyl CoA (MNXM1091976; biggM:4poptcoa)

The same reaction in each source database:
- BiGG 4POPCOAM (4 (Phosphooxy pentanoyl CoA mutase): Phosphate + 3 Pentenoyl CoA = 4 Phosphooxypentanoyl CoA
